Signed pathway graph from Reactome. Organism: Homo sapiens.

GTP activates or gives rise to (+) eEF1A:GTP; eEF1B:GDP exchange complex
eEF1A:GDP activates or gives rise to (+) eEF1A:GTP; eEF1B:GDP exchange complex
eEF1B complex activates or gives rise to (+) eEF1A:GTP; eEF1B:GDP exchange complex
eEF1A:GTP is a complex of EEF1A1, GTP
eEF1A:GTP activates or gives rise to (+) eEF1A:GTP:aminoacyl-tRNA complex
Glu-tRNA(Glu) activates or gives rise to (+) eEF1A:GTP:aminoacyl-tRNA complex

Genes (1): EEF1A1

Pathway: Eukaryotic Translation Elongation